ELP1: pathway-derived functional interactions
Reactome functional interaction network. Organism: Homo sapiens.

ELP1 acts on [catalysis] H4C1.
ELP1 is functionally linked, without direction, to [same complex] ELP2, ELP3, ELP4, ELP5, ELP6.